Pathway figure: Metabolic pathway of atrazine, ametryn, and atratone in bacteria initiated by atrazine chlorohydrolase, TrzN
Paper: X-ray Structure and Mutational Analysis of the Atrazine Chlorohydrolase TrzN. Jennifer L. Seffernick, et al. J Biol Chem. 2010 Oct 1;285(40):30606-30614. PMC2945555, F1
